EIF5A hypusination in Methanothermobacter thermautotrophicus (strain ATCC 29096 / DSM 1053 / JCM 10044 / NBRC 100330 / Delta H) (Methanobacterium thermoautotrophicum)

Class: Protein modification

Member: Probable deoxyhypusine synthase, gene dys (MTH_127), UniProt O26230, EC 2.5.1.46
  [eIF5A protein]-L-lysine + spermidine = [eIF5A protein]-deoxyhypusine + propane-1,3-diamine [RHEA:33299]
  Cofactors: NAD(+)
